Organism: Pseudomonas aeruginosa PAO1
Location: Cytoplasmic Membrane
General function: positive regulation of lyase activity, positive regulation of multi-organism process, regulation of transmembrane transport, regulation of transcription, DNA-templated
Specific function: transcription regulatory region DNA binding, sequence-specific DNA binding transcription factor activity

Protein: Transcriptional regulator MvfR (mvfR, PA1003); also called pqsR